Organism: Porphyromonas gingivalis (strain ATCC 33277 / DSM 20709 / CIP 103683 / JCM 12257 / NCTC 11834 / 2561)

Sub-pathway: CTP from UDP
Step 2 of 2: CTP synthase, gene pyrG (PGN_1447), UniProt B2RKS1, EC 6.3.4.2
  UTP + L-glutamine + ATP + H2O = CTP + L-glutamate + ADP + phosphate + 2 H(+) [RHEA:26426]
  L-glutamine + H2O = L-glutamate + NH4(+) [RHEA:15889]
  UTP + NH4(+) + ATP = CTP + ADP + phosphate + 2 H(+) [RHEA:16597]
  Regulation: Allosterically activated by GTP, when glutamine is the substrate; GTP has no effect on the reaction when ammonia is the substrate. The allosteric effector GTP functions by stabilizing the protein conformation that binds the tetrahedral intermediate(s) formed during glutamine hydrolysis. Inhibited by the product CTP, via allosteric rather than competitive inhibition.
  Evidence for the pathway: by sequence model

Pathway: CTP biosynthesis via de novo pathway (pyrimidine metabolism) in Porphyromonas gingivalis (strain ATCC 33277 / DSM 20709 / CIP 103683 / JCM 12257 / NCTC 11834 / 2561).
